N-nitrosomethanamine (cpd20822) in ModelSEED biochemistry

formula CH4N2O, charge 0, mass 60.0; SMILES CNN=O; InChIKey CIJBKNZDKBKMFU-UHFFFAOYSA-N

Synonyms: Methyldiazohydroxide

KEGG C19568, C20306

Formed in:
- 4-Hydroxy-4-(methylnitrosoamino)-1-(3-pyridinyl)-1-butanone <=> 4-Oxo-1-(3-pyridyl)-1-butanone + N-nitrosomethanamine (rxn16270)
- 1-(Methylnitrosoamino)-4-(3-pyridinyl)-1,4-butanediol <=> N-nitrosomethanamine + 5-(3-Pyridyl)-2-hydroxytetrahydrofuran (rxn16271)